Pathway figure: IL-17 During Infections in the Female Reproductive Tract
Paper: The Role of IL-17 During Infections in the Female Reproductive Tract. Puja Bagri, et al. Front Immunol. 2022;13:861444. PMC9046847, F1
Possible Homo sapiens genes, matched automatically to the figure's text: IL17A, IL17RA, IL17RC, CXCL10, CXCL11, CXCL12, CXCL13, CXCL14, CXCL9, PF4, CXCL1, CXCL2, CXCL3, CXCL5, CXCL6, CXCL8, PPBP, MAPK1, MAPK3, MAPK11, MAPK12, MAPK13, MAPK14, MAPK8, MAPK9, MAPK10, NFKB1, RELA, RELB, REL, NFKB2, EBP, GLB1, SH3D19

Caption: IL-17A-mediated immunity. IL-17A (IL-17) is produced by a variety of cells including Th17 cells, γδ T cells, natural killer (NK) cells, natural killer T (NKT) cells and group 3 innate lymphoid cells (ILC3). IL-17 binds to the IL-17 receptor (IL-17R)A and IL-17RC complex, expressed by a variety of cells including macrophages, fibroblasts, keratinocytes, and epithelial and endothelial cells. This initiates two primary IL-17 signalling pathways which mediate the essential functions of IL-17. The canonical pathway activates the nuclear factor kappa B (NF-κB), mitogen-activated protein kinase (MAPK) and CCAAT-enhancer-binding protein (C/EBP) pathways, that trigger transcriptional activation of downstream target genes, including pro-inflammatory cytokines, chemokines and anti-microbial peptides, as well as genes related to tissue remodeling. The non-canonical pathway leads to the stabilization of mRNA transcripts. Together, these pathways mediate immune responses which contribute to the pathogenesis of autoimmune and inflammatory diseases, neutrophil recruitment and are important for host defence against pathogens including bacteria, viruses and fungi. Created with BioRender.
